MNXR155948: DM phospholipid

Reaction: Phospholipid c (MNXM1093981) [side 1] = Phospholipid c (MNXM1093981) [side 2]
Mass and charge balanced. Transport between compartments.
Compounds:
- Phospholipid c (MNXM1093981; biggM:phospholipid)

The same reaction in each source database:
- BiGG DM_phospholipid_c (DM phospholipid): Phospholipid c [model boundary] = Phospholipid c [cytosol]
